Receptor: Ptpru
Organism: Mus musculus
Protein name: Receptor-type tyrosine-protein phosphatase U

Ligands in cell-cell communication lists:
1. Gnai2 (Guanine nucleotide-binding protein G(i) subunit alpha-2): listed by Cain 2020, LIANA mouse consensus, OmniPath ligrecextra, Skelly 2018; PMID 16298104
2. Omg (Oligodendrocyte-myelin glycoprotein): listed by ConnectomeDB2025; inferred from the human pair; PMID 36178190
3. Ostn (Osteocrin): listed by ConnectomeDB2025; inferred from the human pair; PMID 36178190